Text mining of the figure suggests these Homo sapiens genes: TLR4, STAT1, IRF9, TLR3, TLR9, TLR7, IRF4, MYD88, IRF8, TRAF6, IRF5, IRF1, IRF7, IRF2, IRAK4

Caption: Schematic representation of molecular events involving IRFs in immune responses. (A) Role of IRFs in IFN signalling. In type I IFN responses, IFN‐α/β binds to its receptor and activates JAK1/Tyk2, leading to the recruitment and phosphorylation of STAT2/STAT1. IRF9 forms a complex with the phosphorylated STAT factors, translocates to the nucleus, and activates IFN‐inducible genes. In type II IFN signalling, the STAT1/STAT2/IRF9 and STAT1/STAT1/IRF9 complexes form in a similar pathway. (B) IRFs in cytosolic PRRs. In response to viral infection, RIG‐I or MDA5 recognizes viral RNA and binds to CARDIF/IPS1/MAVS/VISA, leading to the phosphorylation of IRF3 and IRF7 through TBK1. The phosphorylated IRF3 and IRF7 undergo homo‐ or hetero‐dimerization and nuclear translocation, thereby binding to ISRE DNA sequences and activating IFNs and other target genes. In some cases, IRF5 and IRF8 also participate in PRR signalling. (C) IRFs in TLR signalling. Depending on adaptor types, TLR signalling is divided into MyD88‐dependent and TRIF‐dependent pathways. TLR3 and TLR4 respond to stimuli and activate IRF kinase TBK1 mainly through a MyD88‐independent pathway. TBK1 subsequently phosphorylates IRF3 and IRF7, resulting in their dimerization and translocation to the nucleus. In contrast to IRF3 and IRF4, TLR7 and TLR9 trigger IRF activation mainly through a MyD88‐dependent pathway. IRF5 and IRF7 directly bind to MyD88 or TRAF6, dimerize, and translocate to the nucleus. IRF4 inhibits the interaction of IRF5 with MyD88.
Paper: The interferon regulatory factors as novel potential targets in the treatment of cardiovascular diseases. Xiao‐Jing Zhang, et al. Br J Pharmacol. 2015 Dec;172(23):5457-5476. PMC4667854, F2
Pathway figure: Molecular events involving IRFs in immune responses
